Organism: Pectobacterium atrosepticum (strain SCRI 1043 / ATCC BAA-672) (Erwinia carotovora subsp. atroseptica)

Sub-pathway: (S)-tetrahydrodipicolinate from L-aspartate
Step 4 of 4: 4-hydroxy-tetrahydrodipicolinate reductase, gene dapB (ECA3872), UniProt Q6D0C7, EC 1.17.1.8
  (S)-2,3,4,5-tetrahydrodipicolinate + NAD(+) + H2O = (2S,4S)-4-hydroxy-2,3,4,5-tetrahydrodipicolinate + NADH + H(+) [RHEA:35323]
  (S)-2,3,4,5-tetrahydrodipicolinate + NADP(+) + H2O = (2S,4S)-4-hydroxy-2,3,4,5-tetrahydrodipicolinate + NADPH + H(+) [RHEA:35331]
  Location: Cytoplasm
  Function: Catalyzes the conversion of 4-hydroxy-tetrahydrodipicolinate (HTPA) to tetrahydrodipicolinate.
  Evidence for the pathway: by sequence model

Sub-pathway: LL-2,6-diaminopimelate from (S)-tetrahydrodipicolinate (succinylase route)
Step 1 of 3: 2,3,4,5-tetrahydropyridine-2,6-dicarboxylate N-succinyltransferase, gene dapD (ECA1028), UniProt Q6D8E6, EC 2.3.1.117
  (S)-2,3,4,5-tetrahydrodipicolinate + succinyl-CoA + H2O = (S)-2-succinylamino-6-oxoheptanedioate + CoA [RHEA:17325]
  Location: Cytoplasm
  Evidence for the pathway: by sequence model
Step 3 of 3: Succinyl-diaminopimelate desuccinylase, gene dapE (ECA1291), UniProt Q6D7N4, EC 3.5.1.18
  N-succinyl-(2S,6S)-2,6-diaminopimelate + H2O = (2S,6S)-2,6-diaminopimelate + succinate [RHEA:22608]
  Cofactors: Zn(2+), Co(2+)
  Function: Catalyzes the hydrolysis of N-succinyl-L,L-diaminopimelic acid (SDAP), forming succinate and LL-2,6-diaminopimelate (DAP), an intermediate involved in the bacterial biosynthesis of lysine and meso-diaminopimelic acid, an essential component of bacterial cell walls.
  Evidence for the pathway: by sequence model

Sub-pathway: DL-2,6-diaminopimelate from LL-2,6-diaminopimelate
Step 1 of 1: Diaminopimelate epimerase, gene dapF (ECA4183), UniProt Q6CZG8, EC 5.1.1.7
  (2S,6S)-2,6-diaminopimelate = meso-2,6-diaminopimelate [RHEA:15393]
  Location: Cytoplasm
  Evidence for the pathway: by sequence model

Pathway: L-lysine biosynthesis via DAP pathway (amino-acid biosynthesis) in Pectobacterium atrosepticum (strain SCRI 1043 / ATCC BAA-672) (Erwinia carotovora subsp. atroseptica).
